MNXR116264: anaerobic ribonucleoside-triphosphate reductase activating enzyme

Reaction: 5'-deoxyadenosine (MNXM1103313) + glycin-2-yl radical residue (MNXM726265) + FMNH(.) (MNXM731823) + L-methionine (MNXM738804) = FMNH2 (MNXM1107623) + S-adenosyl-L-methionine (MNXM1363767) + H(+) (MNXM1) + glycine residue (MNXM729438)
Mass and charge balanced.
Compounds:
- 5'-deoxyadenosine (MNXM1103313; chebi:17319), C10H13N5O3, charge 0, SMILES C[C@H]1O[C@@H](N2C=NC3=C2N=CN=C3N)[C@H](O)[C@@H]1O
- glycin-2-yl radical residue (MNXM726265; chebi:32722), C2H2NO*2, charge 0, SMILES [*]N[CH]C([*])=O
- FMNH(.) (MNXM731823; chebi:50528), C17H22N4O9P, charge 0, SMILES CC1=C(C)C=C2C(=C1)[N]C1=C(NC(=O)NC1=O)N2C[C@H](O)[C@H](O)[C@H](O)COP(=O)(O)O
- L-methionine (MNXM738804; chebi:57844), C5H11NO2S, charge 0, SMILES CSCC[C@H]([NH3+])C(=O)[O-]
- FMNH2 (MNXM1107623; chebi:57618), C17H21N4O9P, charge -2, SMILES CC1=C(C)C=C2C(=C1)NC1=C(NC(=O)NC1=O)N2C[C@H](O)[C@H](O)[C@H](O)COP(=O)([O-])[O-]
- S-adenosyl-L-methionine (MNXM1363767; chebi:59789), C15H23N6O5S, charge 1, SMILES C[S+](CC[C@H]([NH3+])C(=O)[O-])C[C@H]1O[C@@H](N2C=NC3=C2N=CN=C3N)[C@H](O)[C@@H]1O
- H(+) (MNXM1; mnx:PROTON), H, charge 1, SMILES [H+]
- glycine residue (MNXM729438; chebi:29947), C2H3NO*2, charge 0, SMILES [*]NCC([*])=O
EC numbers: 1.97.1; 1.97.1.4 ([formate-C-acetyltransferase]-activating enzyme)

The same reaction in each source database:
- MetaCyc RNTRACTIV-RXN (anaerobic ribonucleoside-triphosphate reductase activating enzyme; anaerobic ribonucleoside-triphosphate reductase (glycyl-dependent) activating enzyme): S-adenosyl-L-methionine + an inactive ribonucleoside triphosphate reductase + a reduced flavodoxin => an active ribonucleoside triphosphate reductase + 5'-deoxyadenosine + L-methionine + a flavodoxin semiquinone + H+
- MetaCyc TDCEACT-RXN: S-adenosyl-L-methionine + a [formate C acetyltransferase]-glycine + a reduced flavodoxin => a [formate C acetyltransferase]-glycin -2-yl radical + 5'-deoxyadenosine + L-methionine + a flavodoxin semiquinone + H+
